# The Conidiation and Conidial Germination Protein (CCGP) Family (TC 9.B.57)

Transporter Classification Database family. Class 9: Incompletely Characterized Transport Systems; subclass 9.B: Putative transport proteins. Superfamily: Major Facilitator (MFS) Superfamily.

The MTP1 gene, encoding a type III integral transmembrane protein, was isolated from the rice blast fungus Magnaporthe oryzae. The Mtp1 protein is 520 amino acids long and is probably orthologous to the Ytp1 protein of Saccharomyces cerevisiae with 46% sequence similarity. Prediction programs and MTP1-GFP (green fluorescent protein) fusion expression results indicated that Mtp1 is a protein located at several membranes exposed to the cytoplasm. The MTP1 gene was primarily expressed at the hyphal and conidial stages and is necessary for conidiation and conidial germination, but is not required for pathogenicity. The Δmtp1 mutant grew more efficiently than the wild type strain on non-fermentable carbon sources, implying that MTP1 has a role in respiratory growth and carbon source use (Lu et al. 2008).